beat-IIb
Organism: Drosophila melanogaster

Ligands in cell-cell communication lists:
side: listed by FlyPhoneDB2; high rank; annotation
side-IV: listed by FlyPhoneDB2; high rank; annotation